# Lysine regulon

Organism: Clostridium sp. OhILAs
Source: RegPrecise 3
Regulator type: RNA regulatory element
Size: 4 genes in 2 operons
Method: comparative genomics reconstruction; positions are relative to the first gene's start codon

Regulated operons:
- yvsH. Element: CGGGTGGGGTAGAGG... at -365 (score 106.9). Genes: yvsH (Clos_0865): Amino acid permease.
- Clos_0722-Clos_0723-Clos_0724. Element: GGTGGGGTAGAGGCG... at -333 (score 108.6). Genes: Clos_0722: Amino acid ABC transporter, amino acid-binding protein; Clos_0723: Amino acid ABC transporter, permease protein; Clos_0724: Amino acid ABC transporter, ATP-binding protein.

Biological process: Lysine biosynthesis
Effector: Lysine
Regulator family: RF00168
Regulog: Lysine - Clostridiaceae
